sodium arsenite (part 8 of 23)
Mus musculus, Comparative Toxicogenomics Database, MeSH C017947

- Curcumin inhibits the reaction [sodium arsenite results in decreased expression of GPX1 mRNA] (PMID 30934151)
- protocatechuic acid inhibits the reaction [sodium arsenite results in decreased expression of GPX1 mRNA] (PMID 33497687)
- A73025 inhibits the reaction [sodium arsenite results in decreased expression of GPX4 mRNA] (PMID 39653196)
- A73025 inhibits the reaction [sodium arsenite results in decreased expression of GPX4 protein] (PMID 39653196)
- METTL3 protein inhibits the reaction [sodium arsenite results in decreased expression of GPX4 protein] (PMID 39667319)
- salvianolic acid A inhibits the reaction [[sodium arsenite results in increased abundance of Arsenic] which results in decreased expression of GPX4 protein] (PMID 37879473)
- [sodium arsenite results in increased abundance of Arsenic] which results in decreased expression of GPX4 protein (PMID 37879473)
- [sodium arsenate co-treated with sodium arsenite co-treated with monomethylarsonic acid co-treated with Cacodylic Acid] results in decreased expression of GPX7 mRNA (PMID 34876320)
- [sodium arsenate co-treated with sodium arsenite co-treated with monomethylarsonic acid co-treated with Cacodylic Acid] results in increased expression of GRAMD2A mRNA (PMID 34876320)
- [sodium arsenate co-treated with sodium arsenite co-treated with monomethylarsonic acid co-treated with Cacodylic Acid] results in increased expression of GRAP mRNA (PMID 34876320)
- [Folic Acid co-treated with sodium arsenite] results in increased methylation of GRB10 mRNA (PMID 22959928)
- [sodium arsenite results in increased abundance of Arsenic] which affects the expression of GREM1 mRNA (PMID 38310360)
- [sodium arsenite results in increased abundance of Arsenic] which results in decreased expression of GREM1 mRNA (PMID 35378173)
- GRIA1 protein results in decreased susceptibility to sodium arsenite (PMID 23694735)
- GRIA2 protein results in decreased susceptibility to sodium arsenite (PMID 23694735)
- sodium arsenite promotes the reaction [TIA1 protein binds to and affects the localization of GRIA2 mRNA] (PMID 24231679)
- 4-(4-fluorophenyl)-2-(4-hydroxyphenyl)-5-(4-pyridyl)imidazole inhibits the reaction [sodium arsenite results in increased cleavage of and results in decreased expression of GSDMD protein] (PMID 37295304)
- Acetylcysteine inhibits the reaction [sodium arsenite results in increased cleavage of and results in decreased expression of GSDMD protein] (PMID 37295304)
- sodium arsenite results in increased cleavage of and results in decreased expression of GSDMD protein (PMID 37295304)
- [Streptozocin co-treated with sodium arsenite] results in increased expression of and results in increased cleavage of GSDMD protein (PMID 39675543)
- salvin inhibits the reaction [sodium arsenite results in increased expression of GSDME mRNA] (PMID 35202923)
- A73025 inhibits the reaction [sodium arsenite results in increased expression of GSK3B protein] (PMID 39653196)
- HBEGF protein inhibits the reaction [sodium arsenite results in decreased phosphorylation of GSK3B protein] (PMID 38325618)
- Lithium Chloride inhibits the reaction [sodium arsenite results in decreased phosphorylation of GSK3B protein] (PMID 38325618)
- WNT3A protein promotes the reaction [sodium arsenite results in increased phosphorylation of GSK3B protein] (PMID 38325618)
- arjunolic acid inhibits the reaction [sodium arsenite affects the activity of GSR protein] (PMID 18434106)
- arjunolic acid inhibits the reaction [sodium arsenite results in decreased activity of GSR protein] (PMID 18273903)
- Chlorogenic Acid inhibits the reaction [sodium arsenite results in decreased activity of GSR protein] (PMID 33242462)
- Chlorogenic Acid inhibits the reaction [sodium arsenite results in decreased expression of GSR mRNA] (PMID 33242462)
- Curcumin inhibits the reaction [sodium arsenite results in decreased expression of GSR] (PMID 20593964)
- epigallocatechin gallate inhibits the reaction [[sodium arsenite results in increased abundance of Arsenic] which results in decreased activity of GSR protein] (PMID 31350662)
- Gur inhibits the reaction [sodium arsenite results in decreased expression of GSR protein] (PMID 19874834)
- Melatonin inhibits the reaction [sodium arsenite results in decreased activity of GSR protein] (PMID 29763682)
- Plant Extracts inhibits the reaction [sodium arsenite results in decreased activity of GSR protein] (PMID 27723467)
- protocatechuic acid inhibits the reaction [sodium arsenite results in decreased activity of GSR protein] (PMID 33497687)
- protocatechuic acid inhibits the reaction [sodium arsenite results in decreased expression of GSR mRNA] (PMID 33497687)
- salvin inhibits the reaction [sodium arsenite results in decreased activity of GSR protein] (PMID 29854073)
- [sodium arsenite results in increased abundance of Arsenic] which results in decreased activity of GSR protein (PMID 31350662)
- Taurine inhibits the reaction [sodium arsenite results in decreased activity of GSR protein] (PMID 17624716)
- Ascorbic Acid promotes the reaction [sodium arsenite results in increased expression of GSTA1 mRNA] (PMID 16517059)
- sodium arsenite promotes the reaction [Tetrachlorodibenzodioxin results in increased expression of and results in increased activity of GSTA1 protein] (PMID 22535251)
- sodium arsenite promotes the reaction [Tetrachlorodibenzodioxin results in increased expression of GSTA1 mRNA] (PMID 22535251)
- sodium arsenite results in increased expression of and results in increased activity of GSTA1 protein (PMID 22535251)
- Tetradecanoylphorbol Acetate promotes the reaction [sodium arsenite results in increased expression of GSTA1 mRNA] (PMID 7568053)
- MT1 gene mutant form affects the reaction [sodium arsenite results in increased expression of GSTA2 mRNA] (PMID 25485709)
- MT2 gene mutant form affects the reaction [sodium arsenite results in increased expression of GSTA2 mRNA] (PMID 25485709)
- SQSTM1 protein affects the reaction [sodium arsenite results in increased expression of GSTA3 mRNA] (PMID 33933676)
- [Dietary Fats co-treated with sodium arsenite] results in decreased expression of GSTA4 mRNA (PMID 28283972)
- [sodium arsenite co-treated with Tetradecanoylphorbol Acetate] results in increased expression of GSTA4 mRNA (PMID 16368122)
- NFE2L1 protein alternative form inhibits the reaction [sodium arsenite results in increased expression of GSTM1 mRNA] (PMID 28549828)
- SQSTM1 protein affects the reaction [sodium arsenite results in increased expression of GSTM1 mRNA] (PMID 33933676)
- A73025 inhibits the reaction [sodium arsenite results in decreased expression of GSTO1 mRNA] (PMID 39653196)
- Curcumin promotes the reaction [sodium arsenite results in increased expression of GSTO1 mRNA] (PMID 34272803)
- NFE2L1 protein alternative form inhibits the reaction [sodium arsenite results in increased expression of GSTO1 mRNA] (PMID 28549828)
- [sodium arsenite co-treated with Tetradecanoylphorbol Acetate] results in increased expression of GSTT1 mRNA (PMID 16368122)
- [sodium arsenate co-treated with sodium arsenite co-treated with monomethylarsonic acid co-treated with Cacodylic Acid] results in decreased expression of GUCA1B mRNA (PMID 34876320)
- Immune Checkpoint Inhibitors inhibits the reaction [sodium arsenite results in decreased expression of GZMB protein] (PMID 34166680)
- [sodium arsenate co-treated with sodium arsenite co-treated with monomethylarsonic acid co-treated with Cacodylic Acid] results in increased expression of GZMK mRNA (PMID 34876320)
- [sodium arsenite results in increased abundance of arsenite] which results in increased expression of H19 mRNA (PMID 31513886)
- [sodium arsenite results in increased methylation of H19 gene] which results in increased expression of IGF2 mRNA (PMID 38368966)
- [sodium arsenite results in increased abundance of Arsenic] inhibits the reaction [Lipopolysaccharides results in increased expression of H2 protein] (PMID 33049506)
- Taurodeoxycholic Acid inhibits the reaction [sodium arsenite results in increased expression of H2AC25 mRNA] (PMID 39232337)
- [sodium arsenate co-treated with sodium arsenite co-treated with monomethylarsonic acid co-treated with Cacodylic Acid] results in increased expression of H2-DMB2 mRNA (PMID 34876320)
- [sodium arsenate co-treated with sodium arsenite co-treated with monomethylarsonic acid co-treated with Cacodylic Acid] results in increased expression of H2-EB2 mRNA (PMID 34876320)
- [sodium arsenate co-treated with sodium arsenite co-treated with monomethylarsonic acid co-treated with Cacodylic Acid] results in increased expression of H2-M2 mRNA (PMID 34876320)
- [sodium arsenate co-treated with sodium arsenite co-treated with monomethylarsonic acid co-treated with Cacodylic Acid] results in increased expression of H2-OA mRNA (PMID 34876320)
- [sodium arsenate co-treated with sodium arsenite co-treated with monomethylarsonic acid co-treated with Cacodylic Acid] results in increased expression of H2-OB mRNA (PMID 34876320)
- [sodium arsenate co-treated with sodium arsenite co-treated with monomethylarsonic acid co-treated with Cacodylic Acid] results in decreased expression of H2-Q3 mRNA (PMID 34876320)
- [sodium arsenate co-treated with sodium arsenite co-treated with monomethylarsonic acid co-treated with Cacodylic Acid] results in decreased expression of H4C14 mRNA (PMID 34876320)
- [sodium arsenate co-treated with sodium arsenite co-treated with monomethylarsonic acid co-treated with Cacodylic Acid] results in increased expression of HAAO mRNA (PMID 34876320)
- Ketoglutaric Acids inhibits the reaction [sodium arsenite results in decreased expression of HADH mRNA] (PMID 38359550)
- Melatonin inhibits the reaction [sodium arsenite results in increased expression of HAVCR1 protein] (PMID 29763682)
- Lithium Chloride inhibits the reaction [sodium arsenite results in decreased expression of HBEGF protein] (PMID 38325618)
- [sodium arsenate co-treated with sodium arsenite co-treated with monomethylarsonic acid co-treated with Cacodylic Acid] results in increased expression of HCLS1 mRNA (PMID 34876320)
- [sodium arsenate co-treated with sodium arsenite co-treated with monomethylarsonic acid co-treated with Cacodylic Acid] results in increased expression of HCN2 mRNA (PMID 34876320)
- [sodium arsenite co-treated with Dietary Fats] results in increased expression of HDAC6 mRNA (PMID 30097599)
- [sodium arsenate co-treated with sodium arsenite co-treated with monomethylarsonic acid co-treated with Cacodylic Acid] results in increased expression of HDC mRNA (PMID 34876320)
- [sodium arsenite results in increased abundance of Arsenic] which results in decreased secretion of HEXB protein (PMID 37527016)
- [sodium arsenate co-treated with sodium arsenite co-treated with monomethylarsonic acid co-treated with Cacodylic Acid] results in increased expression of HHAT mRNA (PMID 34876320)
- [sodium arsenate co-treated with sodium arsenite co-treated with monomethylarsonic acid co-treated with Cacodylic Acid] results in increased expression of HHEX mRNA (PMID 34876320)
- [sodium arsenate co-treated with sodium arsenite co-treated with monomethylarsonic acid co-treated with Cacodylic Acid] results in decreased expression of HK2 mRNA (PMID 34876320)
- [sodium arsenite results in increased abundance of Arsenic] which results in decreased secretion of HMCN1 protein (PMID 37527016)
- [sodium arsenate co-treated with sodium arsenite co-treated with monomethylarsonic acid co-treated with Cacodylic Acid] results in increased expression of HMGB1-PS8 mRNA (PMID 34876320)
- [[lead acetate results in increased abundance of Lead] co-treated with [sodium arsenite results in increased abundance of Arsenic]] results in decreased expression of HMGCS1 mRNA (PMID 38157908)
- [[lead acetate results in increased abundance of Lead] co-treated with [sodium arsenite results in increased abundance of Arsenic]] results in decreased expression of HMGCS1 protein (PMID 38157908)
- [sodium arsenate co-treated with sodium arsenite co-treated with monomethylarsonic acid co-treated with Cacodylic Acid] results in increased expression of HMGCS1 mRNA (PMID 34876320)
- [sodium arsenite results in increased abundance of Arsenic] which affects the expression of HMGCS1 mRNA (PMID 38157908)
- [sodium arsenite results in increased abundance of Arsenic] which results in decreased expression of HMGCS1 protein (PMID 38157908)
- [sodium arsenate co-treated with sodium arsenite co-treated with monomethylarsonic acid co-treated with Cacodylic Acid] results in increased expression of HMGCS2 mRNA (PMID 34876320)
- A73025 inhibits the reaction [sodium arsenite results in decreased expression of HMOX1 mRNA] (PMID 39653196)
- A73025 inhibits the reaction [sodium arsenite results in decreased expression of HMOX1 protein] (PMID 39653196)
- Acetylcysteine inhibits the reaction [[sodium arsenite co-treated with Tetrachlorodibenzodioxin] results in increased expression of HMOX1 mRNA] (PMID 16274885)
- Acetylcysteine inhibits the reaction [sodium arsenite results in increased expression of HMOX1 mRNA] (PMID 16274885)
- acetyl-leucyl-glutamyl-histidyl-aspartal analog inhibits the reaction [HMOX1 gene mutant form results in increased susceptibility to sodium arsenite] (PMID 21910007)
- Ascorbic Acid promotes the reaction [sodium arsenite results in increased expression of HMOX1 mRNA] (PMID 16517059)
- benzyloxycarbonyl-isoleucyl-glutamyl-threonyl-aspartic acid fluoromethyl ketone affects the reaction [HMOX1 gene mutant form results in increased susceptibility to sodium arsenite] (PMID 21910007)
- Buthionine Sulfoximine promotes the reaction [[sodium arsenite co-treated with Tetrachlorodibenzodioxin] results in increased expression of HMOX1 mRNA] (PMID 16274885)
- Buthionine Sulfoximine promotes the reaction [sodium arsenite results in increased expression of HMOX1 mRNA] (PMID 16274885)
- Curcumin promotes the reaction [sodium arsenite results in increased expression of HMOX1 protein] (PMID 34272803, 38141737)
- ferulic acid inhibits the reaction [[sodium arsenite results in increased abundance of Arsenic] which results in decreased expression of HMOX1 protein] (PMID 38881217)
- Genistein inhibits the reaction [sodium arsenite results in increased expression of HMOX1 mRNA] (PMID 18404528)
- HMOX1 gene mutant form results in increased susceptibility to sodium arsenite (PMID 21910007)
- [[lead acetate results in increased abundance of Lead] co-treated with [sodium arsenite results in increased abundance of Arsenic]] results in increased expression of HMOX1 mRNA (PMID 38157908)
- [[lead acetate results in increased abundance of Lead] co-treated with [sodium arsenite results in increased abundance of Arsenic]] results in increased expression of HMOX1 protein (PMID 38157908)
- mitoquinone promotes the reaction [sodium arsenite results in increased expression of HMOX1 protein] (PMID 38653026)
- MT1 gene mutant form affects the reaction [sodium arsenite results in increased expression of HMOX1 mRNA] (PMID 25485709)
- MT2 gene mutant form affects the reaction [sodium arsenite results in increased expression of HMOX1 mRNA] (PMID 25485709)
- NFE2L2 gene mutant form inhibits the reaction [sodium arsenite results in increased expression of HMOX1 mRNA] (PMID 29108910)
- NFE2L2 gene mutant form inhibits the reaction [sodium arsenite results in increased expression of HMOX1 protein] (PMID 26291278)
- NFE2L2 protein affects the reaction [sodium arsenite results in increased expression of HMOX1 protein] (PMID 21266531)
- NFE2L2 protein promotes the reaction [sodium arsenite results in increased expression of HMOX1 mRNA] (PMID 18404528)
- NFE2L2 protein promotes the reaction [sodium arsenite results in increased expression of HMOX1 protein] (PMID 18404528)
- Plant Extracts inhibits the reaction [sodium arsenite results in increased expression of HMOX1 protein] (PMID 27723467)
- pyrazolanthrone inhibits the reaction [sodium arsenite results in increased expression of HMOX1 mRNA] (PMID 18404528)
- [sodium arsenite co-treated with Tetrachlorodibenzodioxin] results in increased expression of HMOX1 mRNA (PMID 16274885, 17606337)
- sodium arsenite promotes the reaction [HMOX1 protein results in increased chemical synthesis of Bilirubin] (PMID 22688006)
- sodium arsenite promotes the reaction [Lipopolysaccharides results in increased expression of HMOX1 mRNA] (PMID 30635848)
- [sodium arsenite results in increased abundance of Arsenic] promotes the reaction [Lipopolysaccharides results in increased expression of HMOX1 protein] (PMID 33049506)
- [[sodium arsenite results in increased abundance of Arsenic] which co-treated with Dietary Fats] results in decreased expression of HMOX1 mRNA (PMID 31238026)
- [sodium arsenite results in increased abundance of Arsenic] which results in decreased expression of HMOX1 protein (PMID 38881217)
- [sodium arsenite results in increased abundance of Arsenic] which results in increased expression of HMOX1 protein (PMID 33049506, 33213951)
- sodium arsenite results in increased expression of and results in increased activity of HMOX1 protein (PMID 11979426)
- YTHDC1 promotes the reaction [sodium arsenite results in increased expression of HMOX1 protein] (PMID 39265400)
- zinc protoporphyrin inhibits the reaction [[sodium arsenite results in increased abundance of Arsenic] promotes the reaction [Lipopolysaccharides results in increased expression of HMOX1 protein]] (PMID 33049506)
- [sodium arsenate co-treated with sodium arsenite co-treated with monomethylarsonic acid co-treated with Cacodylic Acid] results in decreased expression of HNF1AOS1 mRNA (PMID 34876320)
- Ascorbic Acid inhibits the reaction [sodium arsenite results in decreased expression of HNF4A mRNA] (PMID 38185084)
- Ascorbic Acid inhibits the reaction [sodium arsenite results in decreased expression of HNF4A protein] (PMID 38185084)
- Ascorbic Acid inhibits the reaction [sodium arsenite results in decreased methylation of HNF4A gene] (PMID 38185084)
- NFE2L2 protein affects the reaction [sodium arsenite results in increased expression of HNF4A mRNA] (PMID 33933676)
- sodium arsenite inhibits the reaction [HNF4A protein binds to IRS1 promoter] (PMID 38185084)
- sodium arsenite inhibits the reaction [HNF4A protein binds to SLC2A2 promoter] (PMID 38185084)
- sodium arsenite inhibits the reaction [HNF4A protein binds to TET2 promoter] (PMID 38185084)
- HNRNPC protein affects the reaction [sodium arsenite results in increased expression of RPS21 protein] (PMID 37061066)
- HNRNPC protein affects the reaction [sodium arsenite results in increased expression of UBA52 protein] (PMID 37061066)
- [sodium arsenate co-treated with sodium arsenite co-treated with monomethylarsonic acid co-treated with Cacodylic Acid] results in increased expression of HOGA1 mRNA (PMID 34876320)
- [sodium arsenite results in increased abundance of arsenite] which results in increased expression of HOTAIR mRNA (PMID 31513886)
- [sodium arsenate co-treated with sodium arsenite co-treated with monomethylarsonic acid co-treated with Cacodylic Acid] results in increased expression of HOXD3OS1 mRNA (PMID 34876320)
- [sodium arsenate co-treated with sodium arsenite co-treated with monomethylarsonic acid co-treated with Cacodylic Acid] results in decreased expression of HPCA mRNA (PMID 34876320)
- HRAS gene mutant form results in increased susceptibility to sodium arsenite (PMID 22700541)
- [sodium arsenate co-treated with sodium arsenite co-treated with monomethylarsonic acid co-treated with Cacodylic Acid] results in decreased expression of HS3ST3B1 mRNA (PMID 34876320)
- Quercetin inhibits the reaction [sodium arsenite results in increased expression of HSD3B protein] (PMID 28414027)
- Quercetin inhibits the reaction [sodium arsenite results in increased expression of HSD3B1 mRNA] (PMID 28414027)
- HSF1 protein affects the reaction [sodium arsenite results in increased expression of HSPA1A protein] (PMID 20566634)
- HSF1 protein affects the reaction [sodium arsenite results in increased expression of HSPB1 protein] (PMID 20566634)
- MAPK9 protein affects the reaction [sodium arsenite results in increased phosphorylation of and results in increased activity of HSF1 protein] (PMID 20566634)
- sodium arsenite results in increased phosphorylation of and results in increased activity of HSF1 protein (PMID 20566634)
- [sodium arsenate co-treated with sodium arsenite co-treated with monomethylarsonic acid co-treated with Cacodylic Acid] results in increased expression of HSF2BP mRNA (PMID 34876320)
- [sodium arsenite co-treated with Dietary Fats] results in increased expression of HSP90AA1 mRNA (PMID 30097599)
- sodium arsenite promotes the reaction [TRP53 protein binds to HSP90AB1 promoter] (PMID 18996350)
- Acetylcysteine inhibits the reaction [sodium arsenite results in increased expression of HSP90B1 protein] (PMID 21911445)
- JUN protein affects the reaction [sodium arsenite results in increased expression of HSPA1A protein] (PMID 20566634)
- MAPK9 protein affects the reaction [sodium arsenite results in increased expression of HSPA1A protein] (PMID 20566634)
- Quercetin inhibits the reaction [sodium arsenite results in increased expression of HSPA1A protein] (PMID 14606951)
- [sodium arsenate co-treated with sodium arsenite co-treated with monomethylarsonic acid co-treated with Cacodylic Acid] results in decreased expression of HSPA1A mRNA (PMID 34876320)
- Taurodeoxycholic Acid inhibits the reaction [sodium arsenite results in increased expression of HSPA1A mRNA] (PMID 39232337)
- [sodium arsenate co-treated with sodium arsenite co-treated with monomethylarsonic acid co-treated with Cacodylic Acid] results in decreased expression of HSPA1B mRNA (PMID 34876320)
- Acetylcysteine inhibits the reaction [sodium arsenite results in increased expression of HSPA5 protein] (PMID 21911445)
- [sodium arsenate co-treated with sodium arsenite co-treated with monomethylarsonic acid co-treated with Cacodylic Acid] results in decreased expression of HSPA8 mRNA (PMID 34876320)
- [sodium arsenite co-treated with Dietary Fats] results in increased expression of HSPA8 mRNA (PMID 30097599)
- JUN protein affects the reaction [sodium arsenite results in increased expression of HSPB1 protein] (PMID 20566634)
- [[lead acetate results in increased abundance of Lead] co-treated with [sodium arsenite results in increased abundance of Arsenic]] results in increased expression of HSPB1 mRNA (PMID 38157908)
- [[lead acetate results in increased abundance of Lead] co-treated with [sodium arsenite results in increased abundance of Arsenic]] results in increased expression of HSPB1 protein (PMID 38157908)
- MAPK9 protein affects the reaction [sodium arsenite results in increased expression of HSPB1 protein] (PMID 20566634)
- [sodium arsenate co-treated with sodium arsenite co-treated with monomethylarsonic acid co-treated with Cacodylic Acid] results in increased expression of HSPB7 mRNA (PMID 34876320)
- [sodium arsenate co-treated with sodium arsenite co-treated with monomethylarsonic acid co-treated with Cacodylic Acid] results in decreased expression of HSPH1 mRNA (PMID 34876320)
- [sodium arsenate co-treated with sodium arsenite co-treated with monomethylarsonic acid co-treated with Cacodylic Acid] results in increased expression of HVCN1 mRNA (PMID 34876320)
- Cyclosporine promotes the reaction [sodium arsenite results in increased expression of ICAM1 mRNA] (PMID 38653026)
- [sodium arsenate co-treated with sodium arsenite co-treated with monomethylarsonic acid co-treated with Cacodylic Acid] results in increased expression of ICAM1 mRNA (PMID 34876320)
- sodium arsenite promotes the reaction [Lipopolysaccharides results in increased expression of ICAM1 mRNA] (PMID 30635848)
- [sodium arsenite results in increased abundance of Arsenic] inhibits the reaction [Lipopolysaccharides results in increased expression of ICAM1 mRNA] (PMID 33049506)
- [[sodium arsenite results in increased abundance of Arsenic] which co-treated with Dietary Fats] results in increased expression of ICAM1 protein (PMID 31238026)
- [sodium arsenite results in increased abundance of Arsenic] which results in increased expression of ICAM1 protein (PMID 31238026)
- [sodium arsenate co-treated with sodium arsenite co-treated with monomethylarsonic acid co-treated with Cacodylic Acid] results in increased expression of ICOS mRNA (PMID 34876320)
- leptomycin B inhibits the reaction [sodium arsenite affects the localization of ID3 protein] (PMID 23523789)
- Palmitic Acid inhibits the reaction [sodium arsenite results in increased expression of ID3 mRNA] (PMID 34968464)
- salvin inhibits the reaction [sodium arsenite results in increased expression of ID3 mRNA] (PMID 35202923)
- [sodium arsenite binds to ID3 protein] promotes the reaction [XPO1 protein affects the localization of ID3 protein] (PMID 23523789)
- [sodium arsenite co-treated with 1-Methyl-3-isobutylxanthine co-treated with Dexamethasone co-treated with INS1 protein] results in increased expression of ID3 mRNA (PMID 34968464)
- [sodium arsenite co-treated with Palmitic Acid co-treated with 1-Methyl-3-isobutylxanthine co-treated with Dexamethasone co-treated with INS1 protein] results in increased expression of ID3 mRNA (PMID 34968464)
- sodium arsenite inhibits the reaction [Palmitic Acid results in decreased expression of ID3 mRNA] (PMID 34968464)
- sodium arsenite promotes the reaction [[Palmitic Acid co-treated with 1-Methyl-3-isobutylxanthine co-treated with Dexamethasone co-treated with INS1 protein] results in increased expression of ID3 mRNA] (PMID 34968464)
- [sodium arsenite results in increased abundance of Arsenic] which results in decreased expression of IDI1 mRNA (PMID 32045263)
- [sodium arsenate co-treated with sodium arsenite co-treated with monomethylarsonic acid co-treated with Cacodylic Acid] results in increased expression of IFI203 mRNA (PMID 34876320)
- [sodium arsenate co-treated with sodium arsenite co-treated with monomethylarsonic acid co-treated with Cacodylic Acid] results in increased expression of IFI206 mRNA (PMID 34876320)
- [sodium arsenate co-treated with sodium arsenite co-treated with monomethylarsonic acid co-treated with Cacodylic Acid] results in increased expression of IFI208 mRNA (PMID 34876320)
- [sodium arsenate co-treated with sodium arsenite co-treated with monomethylarsonic acid co-treated with Cacodylic Acid] results in increased expression of IFI209 mRNA (PMID 34876320)
- [sodium arsenate co-treated with sodium arsenite co-treated with monomethylarsonic acid co-treated with Cacodylic Acid] results in increased expression of IFI213 mRNA (PMID 34876320)
- [sodium arsenate co-treated with sodium arsenite co-treated with monomethylarsonic acid co-treated with Cacodylic Acid] results in increased expression of IFI214 mRNA (PMID 34876320)
- sodium arsenite inhibits the reaction [Lipopolysaccharides results in increased secretion of IFNB1 protein] (PMID 30726814)
- sodium arsenite inhibits the reaction [Poly I-C results in increased expression of IFNB1 mRNA] (PMID 30726814)
- sodium arsenite inhibits the reaction [Poly I-C results in increased secretion of IFNB1 protein] (PMID 30726814)
- Curcumin inhibits the reaction [sodium arsenite affects the expression of IFNG mRNA] (PMID 34272803)
- Cyclosporine promotes the reaction [sodium arsenite results in increased expression of IFNG mRNA] (PMID 38653026)
- IFNG protein inhibits the reaction [sodium arsenite results in increased expression of and results in increased phosphorylation of SMAD3 protein] (PMID 17003472)
- IFNG protein inhibits the reaction [sodium arsenite results in increased expression of TGFB1 protein] (PMID 17003472)
- IFNG protein results in decreased susceptibility to sodium arsenite (PMID 17003472)
- Immune Checkpoint Inhibitors inhibits the reaction [sodium arsenite results in decreased expression of IFNG protein] (PMID 34166680)
- Selenomethionine inhibits the reaction [sodium arsenite results in decreased secretion of IFNG protein] (PMID 24218229)
- sodium arsenite inhibits the reaction [[TNF protein co-treated with IFNG protein] results in increased abundance of Nitric Oxide] (PMID 8903404)
- sodium arsenite inhibits the reaction [[TNF protein co-treated with IFNG protein] results in increased expression of NOS2 mRNA] (PMID 8903404)
- sodium arsenite results in decreased susceptibility to [TNF protein co-treated with IFNG protein] (PMID 8903404)
- [sodium arsenite results in increased abundance of Arsenic] which results in decreased expression of IFNG mRNA (PMID 33148380, 39750044)
- [sodium arsenite results in increased abundance of Arsenic] which results in increased expression of IFNG mRNA (PMID 30889423)
- [sodium arsenite results in increased abundance of Arsenic] which results in increased expression of IFNG protein (PMID 33739591)
- [sodium arsenite co-treated with Tetradecanoylphorbol Acetate] results in decreased expression of IGF1 mRNA (PMID 16368122)
